MNXR122726: HMR 6907

Reaction: H(+) (MNXM1) + 2-methoxy-6-(all-trans-decaprenyl)phenol (MNXM4967) + O2 (MNXM735438) + NADPH (MNXM738702) = NADP(+) (MNXM5) + 2-methoxy-6-(all-trans-decaprenyl)benzene-1,4-diol (MNXM9809) + H2O (WATER)
Mass and charge balanced.
Compounds:
- H(+) (MNXM1; mnx:PROTON), H, charge 1, SMILES [H+]
- 2-methoxy-6-(all-trans-decaprenyl)phenol (MNXM4967; chebi:50774), C57H88O2, charge 0, SMILES COC1=CC=CC(C/C=C(\C)CC/C=C(\C)CC/C=C(\C)CC/C=C(\C)CC/C=C(\C)CC/C=C(\C)CC/C=C(\C)CC/C=C(\C)CC/C=C(\C)CCC=C(C)C)=C1O
- O2 (MNXM735438; chebi:15379), O2, charge 0, SMILES O=O
- NADPH (MNXM738702; chebi:57783), C21H26N7O17P3, charge -4, SMILES NC(=O)C1=CN([C@@H]2O[C@H](COP(=O)([O-])OP(=O)([O-])OC[C@H]3O[C@@H](N4C=NC5=C4N=CN=C5N)[C@H](OP(=O)([O-])[O-])[C@@H]3O)[C@@H](O)[C@H]2O)C=CC1
- NADP(+) (MNXM5; chebi:58349), C21H25N7O17P3, charge -3, SMILES NC(=O)C1=CC=C[N+]([C@@H]2O[C@H](COP(=O)([O-])OP(=O)([O-])OC[C@H]3O[C@@H](N4C=NC5=C4N=CN=C5N)[C@H](OP(=O)([O-])[O-])[C@@H]3O)[C@@H](O)[C@H]2O)=C1
- 2-methoxy-6-(all-trans-decaprenyl)benzene-1,4-diol (MNXM9809; chebi:64180), C57H88O3, charge 0, SMILES COC1=C(O)C(C/C=C(\C)CC/C=C(\C)CC/C=C(\C)CC/C=C(\C)CC/C=C(\C)CC/C=C(\C)CC/C=C(\C)CC/C=C(\C)CC/C=C(\C)CCC=C(C)C)=CC(O)=C1
- H2O (WATER; mnx:WATER), H2O, charge 0, SMILES [H]O[H]
EC numbers: 1.14.13.-; 1.14.13.M56

The same reaction in each source database:
- BiGG HMR_6907 (HMR 6907): H2O H2O + Nicotinamide adenine dinucleotide phosphate + 2-Methoxy-6-All Trans-Decaprenyl-2-Methoxy-1,4-Benzoquinol = 3 H+ + Nicotinamide adenine dinucleotide phosphate - reduced + O2 O2 + 2-Decaprenyl-6-methoxyphenol
- MetaCyc RXN-9234: 6-(all-trans-decaprenyl)-2-methoxy-phenol + dioxygen + NADPH + H+ => all trans-decaprenyl-2-methoxy-6-1,4-benzoquinol + H2O + NADP+
- ModelSEED rxn25463 (RXN-9234.c): NADPH + O2 + H+ + 2-methoxy-6-(all-trans-decaprenyl)phenol = H2O + NADP + 2-methoxy-6-all trans-decaprenyl-2-methoxy-1,4-benzoquinol
- VMH HMR_6907: O2 + 3 h + Nicotinamide adenine dinucleotide phosphate - reduced + 2-Decaprenyl-6-methoxyphenol => Water + Nicotinamide adenine dinucleotide phosphate + 2-Methoxy-6-All Trans-Decaprenyl-2-Methoxy-1,4-Benzoquinol
